A biochemical reaction

Equation:
Isoquercitrin + UDP-L-rhamnose <=> Rutin + UDP

Compounds:
  UDP (C00015, C9H14N2O12P2)
  UDP-L-rhamnose (C02199, C15H24N2O16P2)
  Isoquercitrin (C05623, C21H20O12)
  Rutin (C05625, C27H30O16)

Substrate-product pairs:
  UDP / UDP-L-rhamnose (RC00005)
  Isoquercitrin / Rutin (RC00059)

Pathways:
  Flavone and flavonol biosynthesis (map00944)
  Metabolic pathways (map01100)
  Biosynthesis of secondary metabolites (map01110)

This reaction is UDP-L-rhamnose:flavonol-3-O-D-glucoside L-rhamnosyltransferase.
KEGG reaction R04900

Enzymes:
  flavonol-3-O-glucoside L-rhamnosyltransferase (EC 2.4.1.159)

Orthologs:
  flavonol-3-O-glucoside L-rhamnosyltransferase (FG2, K22772)

Comment:
  flavonol-3-O-glucoside L-rhamnosyltransferase
